CD79A antigen
KEGG ortholog K06506
Symbol: CD79A, IGA

Pathways:
  B cell receptor signaling pathway (map04662)
  Primary immunodeficiency (map05340)

Diseases:
  Agammaglobulinemias (H00085)
  Diffuse large B-cell lymphoma, not otherwise specified (H02434)

Functional classification:
  KEGG Orthology (KO) > Brite Hierarchies > Protein families: signaling and cellular processes > CD molecules
  CD molecules > Proteins

Genes in model organisms:
  Homo sapiens (human): CD79A
  Mus musculus (house mouse): Cd79a
  Rattus norvegicus (rat): Cd79a
  Danio rerio (zebrafish): cd79a

References:
  Leduc I et al. Structure and expression of the mb-1 transcript in human lymphoid cells. Clin Exp Immunol 90:141-6 (1992) PMID:1395095
  Luisiri P et al. Cooperativity and segregation of function within the Ig-alpha/beta heterodimer of the B cell antigen receptor complex. J Biol Chem 271:5158-63 (1996) PMID:8617796
